Reaction: (4-hydroxyphenyl)acetaldehyde + NH4(+) + Reduced azurin = tyramine + Oxidized azurin + H2O
Not balanced or not checked.

The same reaction in each source database:
- SABIO-RK: H2O + Tyramine + Oxidized azurin = NH3 + 4-Hydroxyphenylacetaldehyde + Reduced azurin

Names: aralkylamine dehydrogenase (azurin)
EC numbers: 1.4.9.2 (aralkylamine dehydrogenase (azurin))
Source identifiers: SABIO-RK 12377
MetaNetX MNXR131270
